Reaction: 2-Oxoglutarate + Taurine <-> L-Glutamate + Sulfoacetaldehyde (SABIO-RK)
Pathways: Metabolic pathways; Taurine and hypotaurine metabolism
KEGG Reaction: R01684